Text mining of the figure suggests these Homo sapiens genes: GRP, OS9, HLA-DRB1, SVIP, 100187907, ATF6, ATF4, UBR2, RBX1, USE1, SKP1

Paper: PMC6270946
Pathway figure: Profiling of Concanavalin A-Binding Glycoproteins in Human Hepatic Stellate Cells Activated with Transforming Growth FactorB1
